microRNA: dme-miR-2a-3p
Species: Drosophila melanogaster
Database: miRTarBase
Content: experimentally tested microRNA to target interactions; genes are those of the organism named

Repressed targets with strong evidence (5):
- E(spl)malpha-BFM (Enhancer of split malpha, Bearded family member): GFP reporter assay; Reporter assay; GFP reporter assay, Reporter assay; PMID 15833912, 16330759
- E(spl)mdelta-HLH (Enhancer of split mdelta, helix-loop-helix): GFP reporter assay; Reporter assay; GFP reporter assay, Reporter assay; PMID 15833912, 16330759
- grim (grim): Luciferase reporter assay (site GCUCAAUCAAAGCGCAUUGUGAUU); GFP reporter assay; GFP reporter assay, In situ hybridization, Luciferase reporter assay, Northern blot (site UCUGGGAAAGGCAGGCUCAAUCAAAGCGCAUUGUGAUUUCUUUUUUGGGUAU); PMID 17893677, 14691535, 15989958
- rpr (reaper): Luciferase reporter assay (site ACUCAUCAAAGCGAUUGUGAUA); GFP reporter assay; GFP reporter assay, In situ hybridization, Luciferase reporter assay, Northern blot (site  UUAAAUUAAUUUUGUAUAUAGUUUUUAUGCCAUUUUUGUGAUGUUUUGUGUCUAC); Luciferase reporter assay, Northern blot (site acccaauuuuaguuuacucaucaaagcgauugugauaaugguuuuguuucuaca, acccaauuuuaguuuacucgagaugguuuuguuucuaca); PMID 17893677, 14691535, 15989958, 17507927
- skl (sickle): GFP reporter assay; PMID 14691535
